MNXR101475: 5,10-Methenyltetrahydrofolate uptake carrier, chloroplast

Reaction: PMF [side 1] + (6R)-5,10-methenyltetrahydrofolate [side 1] = PMF [side 2] + (6R)-5,10-methenyltetrahydrofolate [side 2]
Mass and charge balanced. Transport between compartments.
Compounds:
- PMF (MNXM01; mnx:PMF), H, charge 1, SMILES [H+]
- (6R)-5,10-methenyltetrahydrofolate (MNXM511; chebi:57455), C20H20N7O6, charge -1, SMILES NC1=NC2=C(C(=O)N1)[N+]1=CN(C3=CC=C(C(=O)N[C@@H](CCC(=O)[O-])C(=O)[O-])C=C3)C[C@H]1CN2

The same reaction in each source database:
- BiGG METHFth (5,10-Methenyltetrahydrofolate uptake carrier, chloroplast): H+ [chloroplast] + 5,10-Methenyltetrahydrofolate [chloroplast] = H+ [cytosol] + 5,10-Methenyltetrahydrofolate [cytosol]
- BiGG METHFtm (5,10-Methenyltetrahydrofolate uptake carrier, mitochondria): H+ [mitochondrion] + 5,10-Methenyltetrahydrofolate [mitochondrion] = H+ [cytosol] + 5,10-Methenyltetrahydrofolate [cytosol]
- ModelSEED rxn34390 (5,10-Methenyltetrahydrofolate uptake carrier, chloroplast; 5,10-Methenyltetrahydrofolate uptake carrier; R_METHFth): H+ [inside] + 5-10-Methenyltetrahydrofolate [inside] = H+ [outside] + 5-10-Methenyltetrahydrofolate [outside]
- ModelSEED rxn34510 (5,10-Methenyltetrahydrofolate uptake carrier, mitochondria; 5,10-Methenyltetrahydrofolate uptake carrier; R_METHFtm): H+ [inside] + 5-10-Methenyltetrahydrofolate [inside] = H+ [outside] + 5-10-Methenyltetrahydrofolate [outside]
